Reaction: (2E)-2-hydroxypenta-2,4-dienoate (MNXM1107795) + H(+) (MNXM1) + H2O (WATER) = 4-hydroxy-2-oxopentanoic acid (MNXM1364819)
Mass and charge balanced.
Compounds:
- (2E)-2-hydroxypenta-2,4-dienoate (MNXM1107795; chebi:60886), C5H5O3, charge -1, SMILES C=C/C=C(/O)C(=O)[O-]
- H(+) (MNXM1; mnx:PROTON), H, charge 1, SMILES [H+]
- H2O (WATER; mnx:WATER), H2O, charge 0, SMILES [H]O[H]
- 4-hydroxy-2-oxopentanoic acid (MNXM1364819; chebi:17655), C5H8O4, charge 0, SMILES CC(O)CC(=O)C(=O)O

The same reaction in each source database:
- KEGG: 2-Hydroxy-2,4-pentadienoate + H2O <=> 4-Hydroxy-2-oxopentanoate
- SABIO-RK: H2O + 2-Hydroxy-2,4-pentadienoate = 4-Hydroxy-2-oxopentanoate

Names: 4-hydroxy-2-oxopentanoate hydro-lyase (2-oxopent-4-enoate-forming); 2-oxopent-4-enoate hydratase
EC numbers: 4.2.1.80 (2-oxopent-4-enoate hydratase)
Source identifiers: KEGG R02601, SABIO-RK 2507
MetaNetX MNXR198696
